Organism: Mus musculus
Source: PhosphoSitePlus regulatory sites

Modified sites with a known effect (4):
- Y264 phosphorylation: CETTVSYyTDMEEIG | domain DBB | function: molecular association, regulation | process: cell differentiation, altered | protein binding: PIK3R1 (induced) | note: regulate Akt activation and B-cell differentiation through binding to PI3KR1 | PMID 18025150
- Y420 phosphorylation: GEEADDVyESMAHLS | function: molecular association, regulation | process: cell differentiation, altered | protein binding: PIK3R1 (induced) | note: regulate Akt activation and B-cell differentiation through binding to PI3KR1 | PMID 18025150
- Y445 phosphorylation: PGCDDELyESMAAFA | function: molecular association, regulation | process: cell differentiation, altered | protein binding: PIK3R1 (induced) | note: regulate Akt activation and B-cell differentiation through binding to PI3KR1 | PMID 18025150
- Y460 phosphorylation: PAATEDLyVEMLQAS | function: molecular association, regulation | process: cell differentiation, altered | protein binding: PIK3R1 (induced) | note: regulate Akt activation and B-cell differentiation through binding to PI3KR1 | PMID 18025150

Protein: Pik3ap1 (phosphoinositide-3-kinase adaptor protein 1)
Protein type: Adaptor/scaffold
UniProt: Q9EQ32
